nonadecanoyl-CoA (cpd33510) in ModelSEED biochemistry

formula C40H68N7O17P3S, charge -4, mass 1043.995; SMILES CCCCCCCCCCCCCCCCCCC(=O)SCCNC(=O)CCNC(=O)[C@H](O)C(C)(C)COP(=O)([O-])OP(=O)([O-])OC[C@H]1O[C@@H](n2cnc3c(N)ncnc32)[C@H](O)[C@@H]1OP(=O)([O-])[O-]; InChIKey YUJZGRUJMWKAJF-ZOUGCNRJSA-J

Synonyms: 3'-phosphonatoadenosine 5'-(3-{(3R)-3-hydroxy-2,2-dimethyl-4-oxo-4-[(3-oxo-3-{[2-(nonadecanoylsulfanyl)ethyl]amino}propyl)amino]butyl} diphosphate); nonadecanoyl-coenzyme A(4-)

MetaCyc CPD-18573; ChEBI 75105

Formed in:
- ATP + CoA + Nonadecylic acid <=> PPi + AMP + nonadecanoyl-CoA (rxn51854)
Consumed in:
- 1-Acyl-sn-glycerol 3-phosphate + nonadecanoyl-CoA <=> CoA + 1-(9Z)-octadecenoyl-2-nonadecanoyl-sn-glycero-3-phosphate (rxn50682)